NR4A3 (nuclear receptor subfamily 4, group A, member 3)
Signalling relations curated in SPIKE. Organism: Homo sapiens.

- Upstream: TLX1 regulates (effect not stated) NR4A3 by transcription regulation [Hoffmann 2004, PMID 15384172]
- Interacts with: SIX3 [PMID 11173923, 12543801]